TMEM271 (Homo sapiens): relations recorded in Comparative Toxicogenomics Database

TMEM271 is affected by S-(1,2-dichlorovinyl)-L-cysteine [PMID 35811015]; lipopolysaccharide [PMID 35811015].